CXCR3 (Homo sapiens): relations recorded in Comparative Toxicogenomics Database
Pathway Commons computed the links between genes from records about chemicals. Many just mean that two genes share a chemical or a treatment in the cited papers.

CXCR3 catalyses a step that precedes the step catalysed by PTH [PMID 15891005, 25833952]; VDR [PMID 15883634, 16048257, 25833952].
CXCR3 changes the state of ALG2 [PMID 12055238, 12517959, 18997320, 25833952]; ALOX5 [PMID 7577949, 12055238, 12517959, 25833952]; ALPP [PMID 12055238, 12517959, 16815919, 25833952]; ANXA5 [PMID 11578147, 12055238, 12517959, 16076491, 25833952]; AOC1 [PMID 12055238, 12072962, 12517959, 25833952]; BID [PMID 12055238, 12517959, 19284563, 25833952]; CALM1 [PMID 1313429, 1708307, 3919143, 7683662, 7750573, 8125934 and 41 more]; CAPN1 [PMID 12055238, 12517959, 25833952, 31398423]; CASR [PMID 12055238, 12517959, 25833952]; CDK5R1 [PMID 12055238, 12517959, 18242949, 25833952]; CP [PMID 12055238, 12517959, 17242517, 25833952]; F8 [PMID 11513607, 12055238, 12517959, 25833952]; GABBR1 [PMID 12055238, 12517959, 15627515, 25833952]; GABBR2 [PMID 12055238, 12517959, 15627515, 25833952]; GAST [PMID 9277405, 12055238, 12517959, 25833952]; IL1B [PMID 12055238, 12517959, 21320518, 25833952]; IL2 [PMID 12055238, 12517959, 21320518, 25833952]; ITGB1BP2 [PMID 12055238, 12517959, 23184943, 25833952]; ITIH1 [PMID 12055238, 12517959, 16768462, 25833952]; ITIH2 [PMID 12055238, 12517959, 16768462, 25833952]; MARCO [PMID 12055238, 12517959, 18836211, 25833952]; MGP [PMID 12055238, 12517959, 18369157, 25833952]; MMP2 [PMID 12055238, 12517959, 22314268, 25833952]; MMP9 [PMID 12055238, 12517959, 22314268, 25833952]; OCLN [PMID 11054866, 12055238, 12517959, 25833952].
CXCR3 changes the state of PCDH19 [PMID 12055238, 12517959, 18469813, 25833952]; PRL [PMID 6197504, 12055238, 12517959, 25833952]; PRLR [PMID 6197504, 12055238, 12517959, 25833952]; PTK2 [PMID 1313429, 1708307, 3919143, 7683662, 7750573, 8125934 and 40 more]; RYR1 [PMID 12055238, 12517959, 15381065, 15628869, 25833952]; S100A13 [PMID 12055238, 12517959, 16766622, 25833952]; S100A2 [PMID 12055238, 12517959, 17239974, 25833952]; S100A8 [PMID 12055238, 12517959, 17050004, 25833952]; S100A9 [PMID 12055238, 12517959, 17050004, 25833952]; SOD1 [PMID 12055238, 12517959, 25833952]; SUGT1 [PMID 12055238, 12517959, 23184943, 25833952]; TJP1 [PMID 11054866, 12055238, 12517959, 25833952]; TNFAIP6 [PMID 12055238, 12517959, 16768462, 25833952]; TNNC1 [PMID 12055238, 12517959, 18212018, 25833952]; UMOD [PMID 12055238, 12517959, 25833952, 35263610]; WNT5A [PMID 12055238, 12517959, 24658506, 25833952].
CXCR3 controls expression of EGR1.
CXCR3 controls production of Ca ++ [PMID 12055238, 12517959].
CXCR3 is affected by 1-chloro-2,4-dinitrobenzene [PMID 33774146]; 17alpha-ethynylestradiol [PMID 10770211]; Arsenic [PMID 24675094]; CGP 52608 [PMID 28238834]; N(alpha)-methyl-L-tryptophan [PMID 31054353]; Nicotine [PMID 20457658]; PhIP [PMID 20816883]; Resveratrol [PMID 23557933]; S-(1,2-dichlorovinyl)-L-cysteine [PMID 35811015]; aristolochic acid A [PMID 33212167]; benzo[a]pyrene [PMID 27901495]; cyproterone acetate [PMID 10770211]; dichloroacetic acid [PMID 20426967]; diuron [PMID 35967413]; endocannabinoid [PMID 30102254]; ethyl methanesulfonate [PMID 23649840]; formaldehyde [PMID 23649840]; lipopolysaccharide [PMID 35811015]; methyl methanesulfonate [PMID 23649840]; nickel atom [PMID 24768652, 25583101]; nickel dichloride [PMID 33774146]; pevonedistat [PMID 24634471]; taurine [PMID 16579726]; valproic acid [PMID 29154799].
CXCR3 is in a complex with CXCL10; CXCL11; CXCL9; RORA.